Pathway: tRNA modification
Organism: Yersinia pseudotuberculosis serotype O:1b (strain IP 31758)

Class: tRNA modification

Member: tRNA-cytidine(32) 2-sulfurtransferase, gene ttcA (YpsIP31758_1802), UniProt A7FHP9, EC 2.8.1.-
  cytidine(32) in tRNA + S-sulfanyl-L-cysteinyl-[cysteine desulfurase] + AH2 + ATP => 2-thiocytidine(32) in tRNA + L-cysteinyl-[cysteine desulfurase] + A + AMP + diphosphate + H(+) [RHEA:57048]
  Cofactors: Mg(2+), [4Fe-4S] cluster
  Location: Cytoplasm
  Function: Catalyzes the ATP-dependent 2-thiolation of cytidine in position 32 of tRNA, to form 2-thiocytidine (s(2)C32). The sulfur atoms are provided by the cysteine/cysteine desulfurase (IscS) system.
  Evidence for the pathway: by sequence model
Member: Sulfur carrier protein TusA, gene tusA (YpsIP31758_0232), UniProt A7FDA1
  Location: Cytoplasm
  Function: Sulfur carrier protein involved in sulfur trafficking in the cell. Part of a sulfur-relay system required for 2-thiolation during synthesis of 2-thiouridine of the modified wobble base 5-methylaminomethyl-2-thiouridine (mnm(5)s(2)U) in tRNA. Interacts with IscS and stimulates its cysteine desulfurase activity. Accepts an activated sulfur from IscS, which is then transferred to TusD, and thus determines the direction of sulfur flow from IscS to 2-thiouridine formation. Also appears to be involved in sulfur transfer for the biosynthesis of molybdopterin.
  Evidence for the pathway: by sequence model
